Reaction: Phosphatidic acid (homo sapiens, C18:1, C18:2) + CoA = Alpha hs 18 1 + (9Z,12Z)-octadecadienoyl-CoA
Not balanced or not checked.

The same reaction in each source database:
- BiGG: Coenzyme A + Phosphatidic acid (homo sapiens, C18:1, C18:2) = Linoleic coenzyme A + Alpha hs 18 1[c]

Names: AGPAT1 18 1 18 2

Source identifiers: BiGG AGPAT1_18_1_18_2
MetaNetX MNXR95593
